Lidocaine metabolism
Organism: Homo sapiens. WikiPathways WP2646.
Classified as: phase I biotransformation pathway via cytochrome P450; xenobiotic metabolic pathway

Lidocaine is primarily metabolized by CYP1A2 but minor involvement of CYP3A4 is observed too. Based on KEGG.

Steps of the pathway:
- Lidocaine => monoethyl glycinexylidide (catalysed by CYP3A4, CYP1A2; PMID 14749694, 10608481, 16918719, 4683073)
- Lidocaine => 2,6-xylidine
- Lidocaine => 3-hydroxylidocaine (catalysed by CYP1A2, CYP3A4; PMID 10608481, 16918719)
- monoethyl glycinexylidide => 2,6-xylidine (PMID 4683073)
- monoethyl glycinexylidide => glycinexylidide (PMID 4683073)
- monoethyl glycinexylidide => 3-hydroxymonoethyl glycinexylidide
- 2,6-xylidine => 2-amino-3-methylbenzoate
- 2,6-xylidine => 4-hydroxy- 2,6-dimethylaniline
- glycinexylidide => 2,6-xylidine
- 3-hydroxylidocaine => 3-hydroxymonoethyl glycinexylidide

Gene products (2): CYP3A4, CYP1A2

Small molecules: 2,6-xylidine, 3-hydroxymonoethyl glycinexylidide, glycinexylidide, Lidocaine, 2-amino-3-methylbenzoate, monoethyl glycinexylidide, 3-hydroxylidocaine, 4-hydroxy- 2,6-dimethylaniline

Literature for components:
- glycinexylidide: PMID 4683073
References:
- Strong JM et al. (1973) Identification of glycinexylidide in patients treated with intravenous lidocaine. Clin Pharmacol Ther. PMID 4683073
- Orlando R et al. (2004) Cytochrome P450 1A2 is a major determinant of lidocaine metabolism in vivo: effects of liver function. Clin Pharmacol Ther. PMID 14749694
- Isohanni MH et al. (2006) Effect of fluvoxamine and erythromycin on the pharmacokinetics of oral lidocaine. Basic Clin Pharmacol Toxicol. PMID 16918719
- Wang JS et al. (1999) Fluvoxamine is a more potent inhibitor of lidocaine metabolism than ketoconazole and erythromycin in vitro. Pharmacol Toxicol. PMID 10608481